RcsB regulon
Pseudomonas aeruginosa UCBPP-PA14, CollecTF

Regulator gene: A0A0H2ZHG6

Activated targets (5):
Operon PA14_59710 to PA14_59760
  - PA14_59710: site TAAGAAACGTCCTAAA at NC_008463.1:5313446-5313461, Multiple sequence alignment (MSA), qRT-PCR [RNA], RACE PCR, Visual sequence inspection, PMID 19832907
  - PA14_59720
  - PA14_59735
  - PA14_59750
  - PA14_59760
